IARS2 (Homo sapiens): relations recorded in HumanCyc
The pairs below are inferred automatically from reactions and complexes. Any citations are for those, not for the pair itself.

IARS2 catalyses a step that follows the step catalysed by SLC6A18 [PMID 19478081].
IARS2 catalyses a step that precedes the step catalysed by AK1; AK2; AK3 [PMID 218813, 9466989]; AK4; AK5 [PMID 10215863]; AK7; AK8; AMPD1; AMPD2 [PMID 7646062, 15646034]; AMPD3; NT5C1A [PMID 8967393, 11133996]; NT5C1B; NT5C2; NT5C3A; NT5E.